Reaction: 2-Deoxy-2-fluoro-alpha-D-glucopyranosyl fluoride <-> F- + 2-Deoxy-2-fluoro-1,5-anhydro-D-fructose (SABIO-RK)
MetaNetX Reaction: MNXR133533

Gracilariopsis sp.: exo-(1->4)-alpha-D-glucan lyase (EC 4.2.2.13). Source: Detailed dissection of a new mechanism for glycoside cleavage: alpha-1,4-glucan lyase (PMID 14596624).
  2-Deoxy-2-fluoro-alpha-D-glucopyranosyl fluoride => F- + 2-Deoxy-2-fluoro-1,5-anhydro-D-fructose
  values for wildtype, pH 6.0, 30.0 °C: kcat/Km(2-Deoxy-2-fluoro-alpha-D-glucopyranosyl fluoride) 3.81 M^-1 s^-1